Xenophagy of invasive bacteria is differentially activated and modulated via a TLR-TRAF6-Beclin1 axis in echinoderms
Xenophagy of invasive bacteria is differentially activated and modulated via a TLR-TRAF6-Beclin1 axis in echinoderms. Yina Shao, et al. J Biol Chem. 2022 Mar;298(3):101667. PMC8902612, F8

Differential TLR-mediated xenophagy in A. japonicus after V. splendidus and E. coli infection. The exposure of coelomocyte to LPSV. splendidus and LPSE. coli were mediated by AjTLR3 and AjToll, respectively. Activated AjTLR3 and AjToll both promoted AjTRAF6 ubiquitination, which further increased the K63-linked ubiquitination of AjBeclin1 and triggered the formation of autophagosomes. Inconsistently, the engagement of AjTLR3 also triggered a signaling pathway that led to the expression of AjA20. The increased abundance of AjA20 might limit AjTLR3-induced autophagy through the deubiquitination of AjBeclin1. The precise mechanism of A20 and deubiquitination should be verified in future studies. The yellow solid line indicates E. coli-induced autophagy based on the AjToll signaling pathway; the green solid and imaginary lines indicate V. splendidus-induced autophagy based on the AjTLR3 signaling pathway; the red solid line indicates the common xenophagy processes in both V. splendidus- and E. coli-induced autophagy.

Candidate Homo sapiens genes, from OCR of the figure and alias matching: IRF6, TRAF6, TNFAIP3, IGKV1-27, BECN1, MTCO2P12, BATF2
